Relations of Homo sapiens IFIH1 in Comparative Toxicogenomics Database, through Pathway Commons
Pathway Commons computed the links between genes from records about chemicals. Many just mean that two genes share a chemical or a treatment in the cited papers.

IFIH1 has its expression controlled by IFNA1 [PMID 20370541]; IFNA13 [PMID 20370541]; IRF7 [PMID 31154625]; TGFB1 [PMID 30165855].
IFIH1 has its state changed by AQP7 [PMID 11972053, 32406909]; AQP9 [PMID 11972053, 19341753, 32406909]; AS3MT [PMID 28537708, 32406909]; CTSL [PMID 23968587, 32406909]; GSTO1 [PMID 16930657, 32406909]; PNP [PMID 12928150, 19248796, 32406909]; SLCO1B1 [PMID 16479312, 32406909].
IFIH1 is affected by (-)-epigallocatechin 3-gallate [PMID 22079256, 32512070]; 17beta-estradiol [PMID 19619570, 21185374, 30165855]; 2,2',5,5'-tetrachlorobiphenyl [PMID 36804509]; 2,3,7,8-tetrachlorodibenzodioxine [PMID 19619570, 32109520]; 4,4'-sulfonyldiphenol [PMID 27685785]; 6alpha-methylprednisolone [PMID 19192274]; Arsenic Trioxide [PMID 15761015]; Licochalcone B [PMID 33647349]; Nicotine [PMID 31154625]; Resveratrol [PMID 23557933]; S-(1,2-dichlorovinyl)-L-cysteine [PMID 35811015]; Vincristine [PMID 23649840]; acrolein [PMID 32699268]; aflatoxin B1 [PMID 27153756]; all-trans-retinoic acid [PMID 33167477]; alpha phellandrene [PMID 25075043]; alpha-pinene [PMID 32699268]; arsenite(3-) [PMID 32406909]; azathioprine [PMID 19192274, 22623647]; benzo[a]pyrene [PMID 21632981, 27901495, 30453624]; bisphenol A [PMID 21932408, 25181051, 27685785, 34585602]; cisplatin [PMID 27392435]; cyclosporin A [PMID 25562108, 27989131]; diclofenac [PMID 19192274]; doxorubicin [PMID 29803840].
IFIH1 is affected by ethyl methanesulfonate [PMID 23649840]; formaldehyde [PMID 23649840]; hydroquinone [PMID 31256213]; hydroxychloroquine [PMID 25321315]; iohexol [PMID 29705293]; iopamidol [PMID 29705293]; lipopolysaccharide [PMID 22687549, 24056979, 26582142, 28070326, 35811015]; methotrexate [PMID 19192274]; methyl methanesulfonate [PMID 23649840]; nickel atom [PMID 24768652, 25583101]; nickel dichloride [PMID 17312168]; nickel sulfate [PMID 22714537]; ozone [PMID 32699268]; paracetamol [PMID 21420995, 26690555, 33387578]; perfluorooctane-1-sulfonic acid [PMID 27153767]; perfluorooctanoic acid [PMID 37738295]; poly(I:C) [PMID 30341573, 31154625]; potassium chromate [PMID 22079256]; prednisolone [PMID 19192274]; quercetin [PMID 21632981]; silicon dioxide [PMID 22300531, 25351596]; sodium arsenite [PMID 22714537]; sodium aurothiomalate [PMID 19192274]; sulforaphane [PMID 31838189]; temozolomide [PMID 31758290].
IFIH1 is affected by tert-butyl hydroperoxide [PMID 15336504]; toluene [PMID 28245982]; trichostatin A [PMID 24935251]; valproic acid [PMID 23527032, 24383497]; volatile organic compound [PMID 32699268]; zidovudine [PMID 20370541].
IFIH1 is in a complex with G3BP1.